Pathway figure: Glucosamine as a novel pathogenic factor in DPN
Paper: Immortalized Schwann cell lines as useful tools for pathogenesis-based therapeutic approaches to diabetic peripheral neuropathy. Kazunori Sango, et al. Front Endocrinol (Lausanne). 2024;15(NA). PMC11790431, F2

Caption: Glucosamine as a novel pathogenic factor in DPN. (A) Schematic representation of glycolysis and collateral glucose-utilizing pathways in Schwann cells. (B) Regardless of the presence or absence of polyol pathways, increased glucosamine uptake into Schwann cells under diabetic conditions, through a specific mechanism, may impair the insulin signaling pathway and reduce ATP synthesis. Additionally, glucosamine can be metabolized into glucosamine-6-phosphate (Glucosamine-6-P), a key intermediate in the hexosamine pathway, which may further contribute to impaired insulin signaling. These abnormalities may play a significant role in the development of DPN. Abbreviations: Glucose-6-P, glucose-6-phosphate; Fructose-6-P, fructose-6-phosphate; Glyceraldehyde-3-P, glyceraldehyde-3-phosphate; AR, aldose reductase; AGEs, advanced glycation endproducts; ROS, reactive oxygen species; UDP-GlcNAc, uridine diphosphate N-acetyl-D-glucosamine; DHAP, dihydroxyacetone phosphate; α-Glycerol-P, α-glycerol-phosphate; DAG, diacylglycerol; pS6RP, phospho-S6 ribosomal protein
